NnrR regulon
Rhodobacterales bacterium HTCC2654, RegPrecise 3

Biological process: Denitrification
Effector: Nitric oxide
Regulator family: CRP
Regulator locus tag: RB2654_12769
Regulog: NnrR - Rhodobacterales
Regulator type: Transcription factor
Regulation mode: activator
Size: 18 genes in 6 operons
Method: comparative genomics reconstruction; positions are relative to the first gene's start codon

Regulated operons:
- nirK-nirV. Site: CTTTGCGCTTGATCAATA at -168 (score 4.3). Genes: nirK (RB2654_12814): Copper-containing nitrite reductase (EC 1.7.2.1); nirV (RB2654_12809): Nitrite reductase accessory protein NirV.
- COG3794-nnrS. Site: GTTTGTCGAAGTGCAATG at -84 (score 4). Genes: COG3794 (RB2654_12764): Pseudoazurin precursor; nnrS (RB2654_12759): NnrS protein involved in response to NO.
- DUF1858. Site: TGTTGTGGAAACGCAAAG at -63 (score 4.3). Genes: DUF1858 (RB2654_12774): hypothetical protein.
- nosR-nosZ-nosD-nosF-nosY-nosL-nosX. Site: GTTTGCGAAATCACAAAC at -73 (score 4.8). Genes: nosR (RB2654_12849): Nitrous oxide reductase maturation protein NosR; nosZ (RB2654_12844): Nitrous-oxide reductase (EC 1.7.99.6); nosD (RB2654_12839): Nitrous oxide reductase maturation protein NosD; nosF (RB2654_12834): Nitrous oxide reductase maturation protein NosF (ATPase); nosY (RB2654_12829): Nitrous oxide reductase maturation transmembrane protein NosY; nosL (RB2654_12824): Nitrous oxide reductase maturation protein, outer-membrane lipoprotein NosL; nosX (RB2654_12819): Nitrous oxide reductase maturation periplasmic protein NosX.
- norC-norB-norQ-norD-nnrT. Site: CTTTGCGTTTCCACAACA at -146 (score 4.3). Genes: norC (RB2654_12779): Nitric-oxide reductase subunit C (EC 1.7.99.7); norB (RB2654_12784): Nitric-oxide reductase subunit B (EC 1.7.99.7); norQ (RB2654_12789): Nitric oxide reductase activation protein NorQ; norD (RB2654_12794): Nitric oxide reductase activation protein NorD; nnrT (RB2654_12799): hypothetical protein.
- nnrR. Site: CATTGCACTTCGACAAAC at -31 (score 4). Genes: nnrR (RB2654_12769): Nitric oxide responding transcriptional regulator NnrR, Crp family.
